Compound: Insulin-like 3
KEGG compound C16124
Also called: Relaxin-like factor; INSL 3

## Properties
* Sequence: (A chain) Ala Ala Ala Thr Asn Pro Ala Arg Tyr Cys Cys Leu Ser Gly Cys Thr Gln Gln Asp Leu Leu Thr Leu Cys Pro Tyr (Disulfide bridge: 10-15) (B chain) Leu Gly Pro Ala Pro Thr Pro Glu Met Arg Glu Lys Leu Cys Gly His His Phe Val Arg Ala Leu Val Arg Val Cys Gly Gly Pro Arg Trp Ser Thr Glu Ala (Disulfide bridge: A11-B14; A24-B26)
* Type: Peptide
* Organism: Homo sapiens

## Classification
* Bioactive peptides > Pancreatic peptides > Relaxin

## Cross-references
* PubChem: 47205434
* NIKKAJI: J2.798.157G
